iSbBS512_1146: genome-scale metabolic model of Shigella boydii CDC 3083-94
A model in the BiGG Models knowledgebase.

The model has 2591 reactions, 1910 metabolites and 1146 genes. Metabolites by compartment: cytosol 1059, periplasm 466, extracellular space 385.

Subsystems (reactions, genes):
- Extracellular exchange: 384, 0
- Transport, Inner Membrane: 289, 192
- Transport, Outer Membrane Porin: 271, 6
- Glycerophospholipid Metabolism: 239, 23
- Cofactor and Prosthetic Group Biosynthesis: 214, 166
- Alternate Carbon Metabolism: 145, 118
- Cell Envelope Biosynthesis: 133, 52
- Nucleotide Salvage Pathway: 124, 63
- Inorganic Ion Transport and Metabolism: 110, 69
- Membrane Lipid Metabolism: 52, 14
- Lipopolysaccharide Biosynthesis / Recycling: 52, 39
- Arginine and Proline Metabolism: 40, 38
- Oxidative Phosphorylation: 39, 68
- Murein Recycling: 37, 28
- Transport, Outer Membrane: 28, 13
- Purine and Pyrimidine Biosynthesis: 26, 22
- Unassigned: 23, 27
- tRNA Charging: 22, 24
- Tyrosine, Tryptophan, and Phenylalanine Metabolism: 22, 23
- Glycolysis/Gluconeogenesis: 22, 31
- Reactions with no subsystem: 20, 23
- Threonine and Lysine Metabolism: 19, 19
- Transport Outer Membrane Porin: 18, 4
- Transport; Inner Membrane: 17, 0
- Valine, Leucine, and Isoleucine Metabolism: 16, 13
- Murein Biosynthesis: 15, 10
- Citric Acid Cycle: 14, 20
- Methionine Metabolism: 14, 13
- Cysteine Metabolism: 14, 25
- Glycine and Serine Metabolism: 14, 14
- Transport: 14, 13
- Pentose Phosphate Pathway: 12, 13
- Pyruvate Metabolism: 10, 21
- Alanine and Aspartate Metabolism: 10, 13
- Histidine Metabolism: 10, 9
- Methylglyoxal Metabolism: 9, 8
- Folate Metabolism: 9, 10
- Anaplerotic Reactions: 8, 9
- Nitrogen Metabolism: 8, 13
- 4 hydroxyphenylacetate catabolism: 8, 7
- Lipopolysaccharide Biosynthesis,  Recycling: 8, 4
- Intracellular demand: 7, 0
- Exchange: 7, 4
- Glutamate Metabolism: 6, 9
- Transport Inner Membrane: 5, 2
- Biomass and maintenance functions: 4, 2
- Glyoxylate Metabolism: 4, 4
- Aromatic Acid Breakdown: 4, 8
- Lipopolysaccharide Biosynthesis Recycling: 3, 6
- penicillin breakdown: 3, 5
- Lysine Metabolism: 2, 2
- Transport Outer Membrane: 1, 4
- Alternate Carbon metabolism: 1, 2
- Histidine metabolism: 1, 0
- Translation: 1, 1
- purine metabolism: 1, 1
- Tryptophan metabolism: 1, 1
- Benzoate degradation: 1, 1

Biomass reaction E. coli biomass objective function (iJO1366) - WT - with 53.95 GAM estimate: 0.000223 10-Formyltetrahydrofolate [cytosol] + 0.000223 2-Demethylmenaquinol 8 [cytosol] + 2.5e-05 [2Fe-2S] iron-sulfur cluster [cytosol] + 0.000248 [4Fe-4S] iron-sulfur cluster [cytosol] + 0.000223 5-Methyltetrahydrofolate [cytosol] + 0.000279 Acetyl-CoA [cytosol] + 0.000223 Adenosylcobalamin [cytosol] + 0.499149 L-Alanine [cytosol] + 0.000223 S-Adenosyl-L-methionine [cytosol] + 0.28742 L-Arginine [cytosol] + 0.234232 L-Asparagine [cytosol] + 0.234232 L-Aspartate [cytosol] + 54.12 ATP [cytosol] + 0.000116 Bis-molybdopterin guanine dinucleotide [cytosol] + 2e-06 Biotin [cytosol] + 0.004952 Calcium [cytosol] + 0.000223 Chorismate [cytosol] + 0.004952 Chloride [cytosol] + 0.002944 Cardiolipin (tetrahexadecanoyl, n-C16:0) [periplasm] + 0.00229 Cardiolipin (tetrahexadec-9-enoyl, n-C16:1) [periplasm] + 0.00118 Cardiolipin (tetraoctadec-11-enoyl, n-C18:1) [periplasm] + 0.000168 Coenzyme A [cytosol] + 2.4e-05 Co2+ [cytosol] + 0.008151 Core oligosaccharide lipid A [extracellular space] + 0.129799 CTP [cytosol] + 0.000674 Copper [cytosol] + 0.088988 L-Cysteine [cytosol] + 0.024805 DATP [cytosol] + 0.025612 DCTP [cytosol] + 0.025612 DGTP [cytosol] + 0.024805 DTTP [cytosol] + 0.000223 Enterochelin [cytosol] + 0.000223 Flavin adenine dinucleotide oxidized [cytosol] + 0.006388 Fe2+ [cytosol] + 0.007428 Iron (Fe3+) [cytosol] + 0.255712 L-Glutamine [cytosol] + 0.255712 L-Glutamate [cytosol] + 0.595297 Glycine [cytosol] + 0.154187 Glycogen [cytosol] + 0.000223 Reduced glutathione [cytosol] + 0.209121 GTP [cytosol] + 48.7529 H2O [cytosol] + 0.000223 Heme O [cytosol] + 0.092056 L-Histidine [cytosol] + 0.282306 L-Isoleucine [cytosol] + 0.18569 Potassium [cytosol] + 0.437778 L-Leucine [cytosol] + 3e-06 Lipoate (protein bound) [cytosol] + 0.333448 L-Lysine [cytosol] + 3.1e-05 Malonyl CoA [cytosol] + 0.149336 L-Methionine [cytosol] + 0.008253 Magnesium [cytosol] + 0.000223 5,10-Methylenetetrahydrofolate [cytosol] + 0.000658 Manganese [cytosol] + 7e-06 Molybdate [cytosol] + 7e-06 Molybdopterin cytosine dinucleotide [cytosol] + 7e-06 Molybdopterin guanine dinucleotide [cytosol] + 0.000223 Menaquinol 8 [cytosol] + 0.001345 Two linked disacharide tripeptide murein units (uncrosslinked, middle of chain) [periplasm] + 0.000605 Two disacharide linked murein units, tripeptide crosslinked tetrapeptide (A2pm->D-ala) (middle of chain) [periplasm] + 0.005381 Two linked disacharide tetrapeptide murein units (uncrosslinked, middle of chain) [periplasm] + 0.005448 Two disacharide linked murein units, tetrapeptide corsslinked tetrapeptide (A2pm->D-ala) (middle of chain) [periplasm] + 0.000673 Three disacharide linked murein units (tetrapeptide crosslinked tetrapeptide (A2pm->D-ala) & tetrapeptide corsslinked tetrapeptide (A2pm->D-ala)) (middle of chain) [periplasm] + 0.001787 Nicotinamide adenine dinucleotide [cytosol] + 4.5e-05 Nicotinamide adenine dinucleotide - reduced [cytosol] + 0.000112 Nicotinamide adenine dinucleotide phosphate [cytosol] + 0.000335 Nicotinamide adenine dinucleotide phosphate - reduced [cytosol] + 0.012379 Ammonium [cytosol] + 0.000307 Nickel [cytosol] + 0.012366 Phosphatidylethanolamine (dihexadecanoyl, n-C16:0) [cytosol] + 0.031798 Phosphatidylethanolamine (dihexadecanoyl, n-C16:0) [periplasm] + 0.009618 Phosphatidylethanolamine (dihexadec-9enoyl, n-C16:1) [cytosol] + 0.024732 Phosphatidylethanolamine (dihexadec-9enoyl, n-C16:1) [periplasm] + 0.004957 Phosphatidylethanolamine (dioctadec-11-enoyl, n-C18:1) [cytosol] + 0.012747 Phosphatidylethanolamine (dioctadec-11-enoyl, n-C18:1) [periplasm] + 0.005707 Phosphatidylglycerol (dihexadecanoyl, n-C16:0) [cytosol] + 0.004892 Phosphatidylglycerol (dihexadecanoyl, n-C16:0) [periplasm] + 0.004439 Phosphatidylglycerol (dihexadec-9-enoyl, n-C16:1) [cytosol] + 0.003805 Phosphatidylglycerol (dihexadec-9-enoyl, n-C16:1) [periplasm] + 0.002288 Phosphatidylglycerol (dioctadec-11-enoyl, n-C18:1) [cytosol] + 0.001961 Phosphatidylglycerol (dioctadec-11-enoyl, n-C18:1) [periplasm] + 0.180021 L-Phenylalanine [cytosol] + 0.000223 Protoheme [cytosol] + 0.214798 L-Proline [cytosol] + 0.03327 Putrescine [cytosol] + 0.000223 Pyridoxal 5'-phosphate [cytosol] + 0.000223 Ubiquinol-8 [cytosol] + 0.000223 Riboflavin [cytosol] + 0.209684 L-Serine [cytosol] + 0.000223 Siroheme [cytosol] + 0.004126 Sulfate [cytosol] + 0.006744 Spermidine [cytosol] + 9.8e-05 Succinyl-CoA [cytosol] + 0.000223 5,6,7,8-Tetrahydrofolate [cytosol] + 0.000223 Thiamine diphosphate [cytosol] + 0.246506 L-Threonine [cytosol] + 0.055234 L-Tryptophan [cytosol] + 0.133993 L-Tyrosine [cytosol] + 5.5e-05 Undecaprenyl diphosphate [cytosol] + 0.140101 UTP [cytosol] + 0.411184 L-Valine [cytosol] + 0.000324 Zinc [cytosol] => 53.95 ADP [cytosol] + 53.95 H+ [cytosol] + 53.9459 Phosphate [cytosol] + 0.749831 Diphosphate [cytosol]

Biomass reaction E. coli biomass objective function (iJO1366) - core - with 53.95 GAM estimate: 0.000223 10-Formyltetrahydrofolate [cytosol] + 2.6e-05 [2Fe-2S] iron-sulfur cluster [cytosol] + 0.000223 2-Octaprenyl-6-hydroxyphenol [cytosol] + 0.00026 [4Fe-4S] iron-sulfur cluster [cytosol] + 0.513689 L-Alanine [cytosol] + 0.000223 S-Adenosyl-L-methionine [cytosol] + 0.295792 L-Arginine [cytosol] + 0.241055 L-Asparagine [cytosol] + 0.241055 L-Aspartate [cytosol] + 54.1248 ATP [cytosol] + 0.000122 Bis-molybdopterin guanine dinucleotide [cytosol] + 2e-06 Biotin [cytosol] + 0.005205 Calcium [cytosol] + 0.005205 Chloride [cytosol] + 0.000576 Coenzyme A [cytosol] + 2.5e-05 Co2+ [cytosol] + 0.133508 CTP [cytosol] + 0.000709 Copper [cytosol] + 0.09158 L-Cysteine [cytosol] + 0.026166 DATP [cytosol] + 0.027017 DCTP [cytosol] + 0.027017 DGTP [cytosol] + 0.026166 DTTP [cytosol] + 0.000223 Flavin adenine dinucleotide oxidized [cytosol] + 0.006715 Fe2+ [cytosol] + 0.007808 Iron (Fe3+) [cytosol] + 0.26316 L-Glutamine [cytosol] + 0.26316 L-Glutamate [cytosol] + 0.612638 Glycine [cytosol] + 0.215096 GTP [cytosol] + 48.6015 H2O [cytosol] + 0.094738 L-Histidine [cytosol] + 0.290529 L-Isoleucine [cytosol] + 0.195193 Potassium [cytosol] + 0.019456 KDO(2)-lipid IV(A) [extracellular space] + 0.450531 L-Leucine [cytosol] + 0.343161 L-Lysine [cytosol] + 0.153686 L-Methionine [cytosol] + 0.008675 Magnesium [cytosol] + 0.000223 5,10-Methylenetetrahydrofolate [cytosol] + 0.000691 Manganese [cytosol] + 7e-06 Molybdate [cytosol] + 0.013894 Two disacharide linked murein units, pentapeptide crosslinked tetrapeptide (A2pm->D-ala) (middle of chain) [periplasm] + 0.001831 Nicotinamide adenine dinucleotide [cytosol] + 0.000447 Nicotinamide adenine dinucleotide phosphate [cytosol] + 0.013013 Ammonium [cytosol] + 0.000323 Nickel [cytosol] + 0.017868 Phosphatidylethanolamine (dihexadecanoyl, n-C16:0) [cytosol] + 0.045946 Phosphatidylethanolamine (dihexadecanoyl, n-C16:0) [periplasm] + 0.054154 Phosphatidylethanolamine (dihexadec-9enoyl, n-C16:1) [cytosol] + 0.02106 Phosphatidylethanolamine (dihexadec-9enoyl, n-C16:1) [periplasm] + 0.185265 L-Phenylalanine [cytosol] + 0.000223 Protoheme [cytosol] + 0.221055 L-Proline [cytosol] + 0.000223 Pyridoxal 5'-phosphate [cytosol] + 0.000223 Riboflavin [cytosol] + 0.215792 L-Serine [cytosol] + 0.000223 Siroheme [cytosol] + 0.004338 Sulfate [cytosol] + 0.000223 5,6,7,8-Tetrahydrofolate [cytosol] + 0.000223 Thiamine diphosphate [cytosol] + 0.253687 L-Threonine [cytosol] + 0.056843 L-Tryptophan [cytosol] + 0.137896 L-Tyrosine [cytosol] + 5.5e-05 Undecaprenyl diphosphate [cytosol] + 0.144104 UTP [cytosol] + 0.423162 L-Valine [cytosol] + 0.000341 Zinc [cytosol] => 53.95 ADP [cytosol] + 53.95 H+ [cytosol] + 53.9457 Phosphate [cytosol] + 0.773903 Diphosphate [cytosol]